Abscisic acid degradation in Solanum lycopersicum (Tomato) (Lycopersicon esculentum)

Class: Plant hormone degradation

Member: Abscisic acid 8'-hydroxylase CYP707A1, gene CYP707A1, UniProt A9QNE7, EC 1.14.14.137
  2-cis-(+)-abscisate + reduced [NADPH--hemoprotein reductase] + O2 = (+)-8'-hydroxyabscisate + oxidized [NADPH--hemoprotein reductase] + H2O + H(+) [RHEA:12897]
  Cofactors: heme
  Location: Membrane; Single-pass membrane protein
  Function: Involved in the oxidative degradation of abscisic acid, especially in pollinated ovaries.
  Evidence for the pathway: by similarity
Member: Abscisic acid 8'-hydroxylase CYP707A2, gene CYP707A2 (Solyc08g005610.2.1), UniProt K4CI52, EC 1.14.14.137
  2-cis-(+)-abscisate + reduced [NADPH--hemoprotein reductase] + O2 = (+)-8'-hydroxyabscisate + oxidized [NADPH--hemoprotein reductase] + H2O + H(+) [RHEA:12897]
  Cofactors: heme
  Location: Membrane; Single-pass membrane protein
  Evidence for the pathway: experimental (PMID:25039074)
